Air Pollutants (part 1 of 49)
Mus musculus, Comparative Toxicogenomics Database, MeSH D000393

Air Pollutants results in decreased expression of mRNA:
- Adck5, Aldh5a1, Atxn3, Atxn7l3, Cadm2, Capns1, Carns1, Cavin2, Cbx7, Cdkl2, Chac1, Cmbl, Crip1, Cul4b, Eif4g1, Fam184b, Frmd6, Gatad2b, Gmppb, Golga1, Golga3, Gorasp1, Gtpbp8, Gxylt2, H2bc27, Hint3, Il33, Isg15, Kdelr2, Lamc1, Leng9, Limd1, Lims2, Lmbr1, Lsm5, Lzts2, Mrps23, Msl3, Myo1b, Mzf1, Ncapd3, Nsrp1, Pfdn4, Plxnb3, Pms1, Prkcq, Prpf31, Prpf40a, Ptbp1, Ptov1, Pvalb, Rbm22, Rpp21, Rps6kc1, S100a4, Sirt5, Slc18a2, Snhg10, Sos1, Srpk3, Stk24, Them6, Thumpd2, Tns2, Tuba8, Txndc11, Ube2l3, Usp53, Vasp, Vps36, Ywhaq, Zfand3, Zfhx4 (PMID 25056781)
- Bdnf (PMID 32450181)

Air Pollutants results in increased expression of mRNA:
- Ahrr, Cxcl2, Cxcl3, Cxcl5, Gpx2, Hmox1, Il6, Nfe2l2, Nqo1 (PMID 18367723)
- Cd14, Il1b, Ptgs2 (PMID 21030725)
- Cyp1a1, Cyp1b1, Tiparp (PMID 18079490)
- Apex1, Ogg1 (PMID 24792328)
- Prdx6, Purb (PMID 25056781)
- Cxcl1 (PMID 25219656)

Air Pollutants results in increased expression of protein:
- Acta2, Ccl11, Cxcl10, Il5, Mmp9, Nox4, Snai1, Tgfb1 (PMID 30641074)
- Aif1, Il1a, Il1b, Il3 (PMID 27865893)
- Crp, Il6, Tnf (PMID 24045146)
- Il18, Nlrp3 (PMID 31313453)

Air Pollutants affects the expression of protein:
- Aif1, Gfap (PMID 24690596)

Air Pollutants results in increased secretion of protein:
- Cxcl1, Il6 (PMID 25219656)

Air Pollutants results in increased activity of protein:
- Ahr (PMID 30648756)

Air Pollutants results in increased cleavage of protein:
- Casp1 (PMID 31313453)

Air Pollutants results in decreased expression of protein:
- Il9 (PMID 27865893)

Interactions in context:
- [Air Pollutants results in increased abundance of Ozone] which results in decreased expression of A mRNA (PMID 34911549)
- [Air Pollutants results in increased abundance of [Ozone co-treated with Soot]] which results in increased expression of AAAS mRNA (PMID 34911549)
- [Air Pollutants results in increased abundance of Ozone] which results in increased expression of AAAS mRNA (PMID 34911549)
- [Air Pollutants results in increased abundance of Particulate Matter] which results in decreased expression of AACS mRNA (PMID 29883952)
- [Air Pollutants results in increased abundance of Ozone] which results in increased expression of AADAC mRNA (PMID 27106289)
- [Air Pollutants results in increased abundance of Particulate Matter] which results in increased expression of AADACL3 mRNA (PMID 32846909)
- [Air Pollutants results in increased abundance of Particulate Matter] which results in decreased expression of AANAT mRNA (PMID 32579111)
- [Air Pollutants results in increased abundance of [Ozone co-treated with Soot]] which results in decreased expression of AARD mRNA (PMID 34911549)
- [Air Pollutants results in increased abundance of Ozone] which results in decreased expression of AARD mRNA (PMID 27106289, 34911549)
- [Air Pollutants results in increased abundance of Particulate Matter] which results in increased expression of AARS1 mRNA (PMID 32579111)
- [Air Pollutants results in increased abundance of [Ozone co-treated with Soot]] which results in decreased expression of AASS mRNA (PMID 34911549)
- [Air Pollutants results in increased abundance of Ozone] which results in decreased expression of AASS mRNA (PMID 27106289, 34911549)
- [Air Pollutants results in increased abundance of [Ozone co-treated with Soot]] which results in decreased expression of AATK mRNA (PMID 34911549)
- [Air Pollutants results in increased abundance of Particulate Matter] which results in increased expression of AATK mRNA (PMID 32579111)
- [Air Pollutants results in increased abundance of Soot] which results in increased expression of AB124611 mRNA (PMID 34911549)
- [Air Pollutants results in increased abundance of [Ozone co-treated with Soot]] which results in decreased expression of ABAT mRNA (PMID 34911549)
- [Air Pollutants results in increased abundance of Ozone] which results in decreased expression of ABAT mRNA (PMID 34911549)
- [Air Pollutants results in increased abundance of [Ozone co-treated with Soot]] which results in decreased expression of ABCA1 mRNA (PMID 34911549)
- [Air Pollutants results in increased abundance of Ozone] which results in decreased expression of ABCA1 mRNA (PMID 34911549)
- [Air Pollutants results in increased abundance of Ozone] which results in increased expression of ABCA13 mRNA (PMID 27106289)
- [Air Pollutants results in increased abundance of Particulate Matter] which results in increased expression of ABCA13 mRNA (PMID 29883952)
- [Air Pollutants results in increased abundance of [Ozone co-treated with Soot]] which results in decreased expression of ABCA17 mRNA (PMID 34911549)
- [Air Pollutants results in increased abundance of Ozone] which results in decreased expression of ABCA17 mRNA (PMID 34911549)
- [Air Pollutants results in increased abundance of Particulate Matter] which results in increased expression of ABCA2 mRNA (PMID 32579111)
- [Air Pollutants results in increased abundance of [Ozone co-treated with Soot]] which results in increased expression of ABCA4 mRNA (PMID 34911549)
- [Air Pollutants results in increased abundance of Ozone] which results in increased expression of ABCA4 mRNA (PMID 34911549)
- [Air Pollutants results in increased abundance of [Ozone co-treated with Soot]] which results in decreased expression of ABCA8A mRNA (PMID 34911549)
- [Air Pollutants results in increased abundance of Ozone] which results in decreased expression of ABCA8A mRNA (PMID 34911549)
- [Air Pollutants results in increased abundance of [Ozone co-treated with Soot]] which results in decreased expression of ABCA8B mRNA (PMID 34911549)
- [Air Pollutants results in increased abundance of Ozone] which results in decreased expression of ABCA8B mRNA (PMID 34911549)
- [Air Pollutants results in increased abundance of [Ozone co-treated with Soot]] which results in decreased expression of ABCA9 mRNA (PMID 34911549)
- [Air Pollutants results in increased abundance of [Ozone co-treated with Soot]] which results in decreased expression of ABCB1A mRNA (PMID 34911549)
- [Air Pollutants results in increased abundance of Ozone] which results in decreased expression of ABCB1A mRNA (PMID 34911549)
- [Air Pollutants results in increased abundance of [Ozone co-treated with Soot]] which results in decreased expression of ABCB4 mRNA (PMID 34911549)
- [Air Pollutants results in increased abundance of Particulate Matter] which results in increased expression of ABCC1 mRNA (PMID 32579111)
- [Air Pollutants results in increased abundance of Particulate Matter] which results in increased expression of ABCC10 mRNA (PMID 32579111)
- [Air Pollutants results in increased abundance of [Ozone co-treated with Soot]] which results in increased expression of ABCC12 mRNA (PMID 34911549)
- [Air Pollutants results in increased abundance of Ozone] which results in increased expression of ABCC12 mRNA (PMID 34911549)
- [Air Pollutants results in increased abundance of Particulate Matter] which results in increased expression of ABCC8 mRNA (PMID 32579111)
- [Air Pollutants results in increased abundance of [Ozone co-treated with Soot]] which results in decreased expression of ABCC9 mRNA (PMID 34911549)
- [Air Pollutants results in increased abundance of [Ozone co-treated with Soot]] which results in decreased expression of ABCD2 mRNA (PMID 34911549)
- [Air Pollutants results in increased abundance of Particulate Matter] which results in decreased expression of ABCD2 mRNA (PMID 36008994)
- [Air Pollutants results in increased abundance of Ozone] which results in increased expression of ABCD3 mRNA (PMID 34911549)
- [Air Pollutants results in increased abundance of [Ozone co-treated with Soot]] which results in decreased expression of ABCG1 mRNA (PMID 34911549)
- [Air Pollutants results in increased abundance of Soot] which results in increased expression of ABCG1 mRNA (PMID 34911549)
- [Air Pollutants results in increased abundance of [Ozone co-treated with Soot]] which results in decreased expression of ABCG2 mRNA (PMID 34911549)
- [Air Pollutants results in increased abundance of Ozone] which results in increased expression of ABCG2 mRNA (PMID 34911549)
- [Air Pollutants results in increased abundance of [Ozone co-treated with Soot]] which results in decreased expression of ABCG3 mRNA (PMID 34911549)
- [Air Pollutants results in increased abundance of Ozone] which results in decreased expression of ABCG3 mRNA (PMID 34911549)
- [Air Pollutants results in increased abundance of Particulate Matter] which results in increased expression of ABCG4 mRNA (PMID 32579111)
- [Air Pollutants results in increased abundance of [Ozone co-treated with Soot]] which results in increased expression of ABHD11 mRNA (PMID 34911549)
- [Air Pollutants results in increased abundance of [Ozone co-treated with Soot]] which results in increased expression of ABHD12B mRNA (PMID 34911549)
- [Air Pollutants results in increased abundance of Ozone] which results in increased expression of ABHD12B mRNA (PMID 34911549)
- [Air Pollutants results in increased abundance of [Ozone co-treated with Soot]] which results in decreased expression of ABHD16A mRNA (PMID 34911549)
- [Air Pollutants results in increased abundance of Particulate Matter] which results in increased expression of ABHD2 mRNA (PMID 32579111)
- [Air Pollutants results in increased abundance of Particulate Matter] which results in increased expression of ABHD3 mRNA (PMID 32579111)
- [Air Pollutants results in increased abundance of [Ozone co-treated with Soot]] which results in increased expression of ABHD8 mRNA (PMID 34911549)
- [Air Pollutants results in increased abundance of [Ozone co-treated with Soot]] which results in decreased expression of ABI3 mRNA (PMID 34911549)
- [Air Pollutants results in increased abundance of [Ozone co-treated with Soot]] which results in decreased expression of ABI3BP mRNA (PMID 34911549)
- [Air Pollutants results in increased abundance of Ozone] which results in decreased expression of ABI3BP mRNA (PMID 27106289, 34911549)
- [Air Pollutants results in increased abundance of Particulate Matter] which results in increased expression of ABI3BP mRNA (PMID 32579111)
- [Air Pollutants results in increased abundance of [Ozone co-treated with Soot]] which results in increased expression of ABITRAM mRNA (PMID 34911549)
- [Air Pollutants results in increased abundance of Ozone] which results in increased expression of ABITRAM mRNA (PMID 34911549)
- [Air Pollutants results in increased abundance of Ozone] which results in increased expression of ABL2 mRNA (PMID 27106289)
- [Air Pollutants results in increased abundance of [Ozone co-treated with Soot]] which results in decreased expression of ABLIM1 mRNA (PMID 34911549)
- [Air Pollutants results in increased abundance of Particulate Matter] which results in increased expression of ABLIM2 mRNA (PMID 32579111)
- [Air Pollutants results in increased abundance of Particulate Matter] which results in increased expression of ABLIM3 mRNA (PMID 32579111, 34356074)
- [Air Pollutants results in increased abundance of Particulate Matter] which results in decreased expression of ABTB2 mRNA (PMID 32780721)
- [Air Pollutants results in increased abundance of Particulate Matter] which results in increased expression of ABTB2 mRNA (PMID 36008994)
- [Air Pollutants results in increased abundance of [Ozone co-treated with Soot]] which results in increased expression of ABTB3 mRNA (PMID 34911549)
- [Air Pollutants results in increased abundance of Ozone] which results in increased expression of ABTB3 mRNA (PMID 34911549)
- [Air Pollutants results in increased abundance of [Ozone co-treated with Soot]] which results in decreased expression of ACAA1B mRNA (PMID 34911549)
- [Air Pollutants results in increased abundance of Ozone] which results in decreased expression of ACAA1B mRNA (PMID 34911549)
- [Air Pollutants results in increased abundance of Particulate Matter] which results in decreased expression of ACAA1B mRNA (PMID 36858098)
- [Air Pollutants results in increased abundance of [Ozone co-treated with Soot]] which results in decreased expression of ACACA mRNA (PMID 34911549)
- [Air Pollutants results in increased abundance of Particulate Matter] which results in decreased expression of ACACA mRNA (PMID 32780721)
- [Air Pollutants results in increased abundance of Particulate Matter] which results in increased expression of ACADL mRNA (PMID 32579111)
- [Air Pollutants results in increased abundance of Particulate Matter] which results in increased expression of ACADM mRNA (PMID 32579111)
- [Air Pollutants results in increased abundance of [Ozone co-treated with Soot]] which results in decreased expression of ACAP1 mRNA (PMID 34911549)
- [Air Pollutants results in increased abundance of Ozone] which results in decreased expression of ACAP1 mRNA (PMID 34911549)
- [Air Pollutants results in increased abundance of Particulate Matter] which results in increased expression of ACAP3 mRNA (PMID 32579111)
- [Air Pollutants results in increased abundance of [Ozone co-treated with Soot]] which results in decreased expression of ACBD4 mRNA (PMID 34911549)
- [Air Pollutants results in increased abundance of Ozone] which results in decreased expression of ACBD4 mRNA (PMID 34911549)
- [Air Pollutants results in increased abundance of Ozone] which results in decreased expression of ACBD5 mRNA (PMID 27106289)
- [Air Pollutants results in increased abundance of Particulate Matter] which results in decreased expression of ACBD7 mRNA (PMID 29883952)
- [Air Pollutants results in increased abundance of [Ozone co-treated with Soot]] which results in decreased expression of ACE mRNA (PMID 34911549)
- [Air Pollutants results in increased abundance of [Ozone co-treated with Soot]] which results in decreased expression of ACER2 mRNA (PMID 34911549)
- [Air Pollutants results in increased abundance of Particulate Matter] which results in increased expression of ACKR1 mRNA (PMID 32579111)
- [Air Pollutants results in increased abundance of Particulate Matter] which results in increased expression of ACKR2 mRNA (PMID 32579111)
- [Air Pollutants results in increased abundance of Particulate Matter] which results in decreased expression of ACKR3 mRNA (PMID 29883952)
- [Air Pollutants results in increased abundance of [Ozone co-treated with Soot]] which results in decreased expression of ACKR4 mRNA (PMID 34911549)
- [Air Pollutants results in increased abundance of [Ozone co-treated with Soot]] which results in decreased expression of ACLY mRNA (PMID 34911549)
- [Air Pollutants results in increased abundance of Particulate Matter] which results in decreased expression of ACLY mRNA (PMID 32780721)
- [Air Pollutants results in increased abundance of Ozone] which results in increased expression of ACO1 mRNA (PMID 34911549)
- [Air Pollutants results in increased abundance of Particulate Matter] which results in increased expression of ACOD1 mRNA (PMID 36008994)
- [Air Pollutants results in increased abundance of Soot] which results in increased expression of ACOD1 mRNA (PMID 34911549)
- [Air Pollutants results in increased abundance of Ozone] which results in decreased expression of ACOT1 mRNA (PMID 27106289, 34911549)
- [Air Pollutants results in increased abundance of Particulate Matter] which results in decreased expression of ACOT2 mRNA (PMID 36858098)
- [Air Pollutants results in increased abundance of Particulate Matter] which results in decreased expression of ACOX2 mRNA (PMID 36858098)
- [Air Pollutants results in increased abundance of [Ozone co-treated with Soot]] which results in decreased expression of ACOXL mRNA (PMID 34911549)
- [Air Pollutants results in increased abundance of [Ozone co-treated with Soot]] which results in increased expression of ACP5 mRNA (PMID 34911549)
- [Air Pollutants results in increased abundance of Particulate Matter] which results in increased expression of ACP5 protein (PMID 37792558)
- [Air Pollutants results in increased abundance of Ozone] which results in decreased expression of ACRBP mRNA (PMID 27106289, 34911549)
- [Air Pollutants results in increased abundance of [Ozone co-treated with Soot]] which results in increased expression of ACSL4 mRNA (PMID 34911549)
- [Air Pollutants results in increased abundance of Ozone] which results in increased expression of ACSL4 mRNA (PMID 34911549)
- [Air Pollutants results in increased abundance of Particulate Matter] which results in decreased expression of ACSL5 mRNA (PMID 32780721)
- [Air Pollutants results in increased abundance of [Ozone co-treated with Soot]] which results in increased expression of ACSM1 mRNA (PMID 34911549)
- [Air Pollutants results in increased abundance of Particulate Matter] which results in decreased expression of ACSM1 mRNA (PMID 29883952)
- [Air Pollutants results in increased abundance of Particulate Matter] which affects the expression of ACSS2 mRNA (PMID 32780721)
- [Air Pollutants results in increased abundance of Particulate Matter] which results in increased expression of ACSS3 mRNA (PMID 29883952)
- [Air Pollutants results in increased abundance of Particulate Matter] which results in increased expression of ACTA1 mRNA (PMID 32780721)
- [[Air Pollutants results in increased abundance of Particulate Matter] co-treated with [ACTA2 protein binds to ACTA2 protein]] results in decreased expression of GRIA1 mRNA (PMID 37128335)
- [Air Pollutants results in increased abundance of Particulate Matter] which results in increased expression of ACTA2 protein (PMID 39979029)
- [Air Pollutants results in increased abundance of Ozone] which results in decreased expression of ACTC1 mRNA (PMID 34911549)
- [Air Pollutants results in increased abundance of Ozone] which results in decreased expression of ACTL7B mRNA (PMID 27106289)
- [Air Pollutants results in increased abundance of [Ozone co-treated with Soot]] which results in increased expression of ACTN1 mRNA (PMID 34911549)
- [Air Pollutants results in increased abundance of Particulate Matter] which results in increased expression of ACTN1 mRNA (PMID 32579111)
- [Air Pollutants results in increased abundance of [Ozone co-treated with Soot]] which results in decreased expression of ACTN3 mRNA (PMID 34911549)
- [Air Pollutants results in increased abundance of Particulate Matter] which results in increased expression of ACTN3 mRNA (PMID 32780721)
- [Air Pollutants results in increased abundance of Particulate Matter] which results in decreased expression of ACTRT2 mRNA (PMID 29883952)
- [Air Pollutants results in increased abundance of Particulate Matter] which results in increased expression of ACVR1B mRNA (PMID 32579111, 32780721)
- [Air Pollutants results in increased abundance of [Ozone co-treated with Soot]] which results in decreased expression of ACVR1C mRNA (PMID 34911549)
- [Air Pollutants results in increased abundance of Ozone] which results in decreased expression of ACVR1C mRNA (PMID 27106289)
- [Air Pollutants results in increased abundance of [Ozone co-treated with Soot]] which results in decreased expression of ACVRL1 mRNA (PMID 34911549)
- [Air Pollutants results in increased abundance of Ozone] which results in decreased expression of ACVRL1 mRNA (PMID 34911549)
- [Air Pollutants results in increased abundance of Particulate Matter] which results in increased expression of ACVRL1 mRNA (PMID 29883952)
- [Air Pollutants results in increased abundance of Particulate Matter] which results in increased expression of ACY1 mRNA (PMID 36008994)
- [Air Pollutants results in increased abundance of Particulate Matter] which results in decreased expression of ACY3 mRNA (PMID 29883952)
- [Air Pollutants results in increased abundance of [Ozone co-treated with Soot]] which results in increased expression of ACYP1 mRNA (PMID 34911549)
- [Air Pollutants results in increased abundance of Particulate Matter] which results in increased expression of ACYP2 mRNA (PMID 32579111)
- [Air Pollutants results in increased abundance of Ozone] which results in increased expression of ADAM10 mRNA (PMID 34911549)
- [Air Pollutants results in increased abundance of Particulate Matter] which results in increased expression of ADAM11 mRNA (PMID 32579111)
- [Air Pollutants results in increased abundance of [Ozone co-treated with Soot]] which results in increased expression of ADAM12 mRNA (PMID 34911549)
- [Air Pollutants results in increased abundance of Ozone] which results in increased expression of ADAM12 mRNA (PMID 27106289, 34911549)
- [Air Pollutants results in increased abundance of Particulate Matter] which results in increased expression of ADAM15 mRNA (PMID 32579111)
- [Air Pollutants results in increased abundance of Particulate Matter] which results in increased expression of ADAM17 protein (PMID 32569800)
- [Air Pollutants results in increased abundance of [Ozone co-treated with Soot]] which results in decreased expression of ADAM19 mRNA (PMID 34911549)
- [Air Pollutants results in increased abundance of Ozone] which results in decreased expression of ADAM1B mRNA (PMID 27106289)
- [Air Pollutants results in increased abundance of Ozone] which results in decreased expression of ADAM2 mRNA (PMID 27106289)
- [Air Pollutants results in increased abundance of [Ozone co-treated with Soot]] which results in decreased expression of ADAM22 mRNA (PMID 34911549)
- [Air Pollutants results in increased abundance of Ozone] which results in increased expression of ADAM30 mRNA (PMID 27106289)
- [Air Pollutants results in increased abundance of [Ozone co-treated with Soot]] which results in decreased expression of ADAM33 mRNA (PMID 34911549)
- [Air Pollutants results in increased abundance of [Ozone co-treated with Soot]] which results in increased expression of ADAM5 mRNA (PMID 34911549)
- [Air Pollutants results in increased abundance of Particulate Matter] which results in increased expression of ADAM8 mRNA (PMID 32579111)
- [Air Pollutants results in increased abundance of Soot] which results in increased expression of ADAM8 mRNA (PMID 34911549)
- [Air Pollutants results in increased abundance of [Ozone co-treated with Soot]] which results in decreased expression of ADAMTS1 mRNA (PMID 34911549)
- [Air Pollutants results in increased abundance of [Ozone co-treated with Soot]] which results in decreased expression of ADAMTS10 mRNA (PMID 34911549)
- [Air Pollutants results in increased abundance of Ozone] which results in decreased expression of ADAMTS10 mRNA (PMID 34911549)
- [Air Pollutants results in increased abundance of Particulate Matter] which results in decreased expression of ADAMTS10 mRNA (PMID 29883952)
- [Air Pollutants results in increased abundance of [Ozone co-treated with Soot]] which results in increased expression of ADAMTS12 mRNA (PMID 34911549)
- [Air Pollutants results in increased abundance of Ozone] which results in increased expression of ADAMTS12 mRNA (PMID 34911549)
- [Air Pollutants results in increased abundance of [Ozone co-treated with Soot]] which results in increased expression of ADAMTS15 mRNA (PMID 34911549)
- [Air Pollutants results in increased abundance of Ozone] which results in increased expression of ADAMTS15 mRNA (PMID 34911549)
- [Air Pollutants results in increased abundance of Particulate Matter] which results in increased expression of ADAMTS17 mRNA (PMID 32579111)
- [Air Pollutants results in increased abundance of Particulate Matter] which results in increased expression of ADAMTS2 mRNA (PMID 30682754)
- [Air Pollutants results in increased abundance of [Ozone co-treated with Soot]] which results in decreased expression of ADAMTS20 mRNA (PMID 34911549)
- [Air Pollutants results in increased abundance of [Ozone co-treated with Soot]] which results in increased expression of ADAMTS4 mRNA (PMID 34911549)
- [Air Pollutants results in increased abundance of Ozone] which results in increased expression of ADAMTS4 mRNA (PMID 27106289, 34911549)
- [Air Pollutants results in increased abundance of Ozone] which results in increased expression of ADAMTS7 mRNA (PMID 27106289)
- [Air Pollutants results in increased abundance of Particulate Matter] which results in increased expression of ADAMTS9 mRNA (PMID 32579111)
- [Air Pollutants results in increased abundance of [Ozone co-treated with Soot]] which results in decreased expression of ADAMTSL1 mRNA (PMID 34911549)
- [Air Pollutants results in increased abundance of Particulate Matter] which results in decreased expression of ADAMTSL1 mRNA (PMID 34356074)
- [Air Pollutants results in increased abundance of [Ozone co-treated with Soot]] which results in decreased expression of ADAMTSL2 mRNA (PMID 34911549)
- [Air Pollutants results in increased abundance of Ozone] which results in decreased expression of ADAMTSL2 mRNA (PMID 34911549)
- [Air Pollutants results in increased abundance of [Ozone co-treated with Soot]] which results in decreased expression of ADAMTSL5 mRNA (PMID 34911549)
- [Air Pollutants results in increased abundance of Particulate Matter] which results in increased expression of ADAMTSL5 mRNA (PMID 39002939)
- [Air Pollutants results in increased abundance of [Ozone co-treated with Soot]] which results in increased expression of ADAP1 mRNA (PMID 34911549)
- [Air Pollutants results in increased abundance of [Ozone co-treated with Soot]] which results in decreased expression of ADAP2 mRNA (PMID 34911549)
- [Air Pollutants results in increased abundance of [Ozone co-treated with Soot]] which results in decreased expression of ADARB1 mRNA (PMID 34911549)
- [Air Pollutants results in increased abundance of Particulate Matter] which results in increased expression of ADARB1 mRNA (PMID 29883952)
- [Air Pollutants results in increased abundance of Particulate Matter] which results in increased expression of ADARB2 mRNA (PMID 32579111)
- [Air Pollutants results in increased abundance of [Ozone co-treated with Soot]] which results in increased expression of ADAT2 mRNA (PMID 34911549)
- [Air Pollutants results in increased abundance of [Ozone co-treated with Soot]] which affects the expression of ADCY1 mRNA (PMID 34911549)
- [Air Pollutants results in increased abundance of [Ozone co-treated with Soot]] which results in decreased expression of ADCY2 mRNA (PMID 34911549)
- [Air Pollutants results in increased abundance of Particulate Matter] which results in decreased expression of ADCY2 mRNA (PMID 34356074)
- [Air Pollutants results in increased abundance of Particulate Matter] which results in increased expression of ADCY2 mRNA (PMID 29883952)
- [Air Pollutants results in increased abundance of [Ozone co-treated with Soot]] which results in decreased expression of ADCY4 mRNA (PMID 34911549)
- [Air Pollutants results in increased abundance of Ozone] which results in decreased expression of ADCY4 mRNA (PMID 34911549)
- [Air Pollutants results in increased abundance of Particulate Matter] which results in decreased expression of ADCY4 mRNA (PMID 29883952)
- [Air Pollutants results in increased abundance of Particulate Matter] which results in increased expression of ADCY6 mRNA (PMID 32579111)
- [Air Pollutants results in increased abundance of [Ozone co-treated with Soot]] which results in decreased expression of ADCY8 mRNA (PMID 34911549)
- [Air Pollutants results in increased abundance of Ozone] which results in increased expression of ADD2 mRNA (PMID 27106289)
- [Air Pollutants results in increased abundance of Particulate Matter] which results in increased expression of ADD2 mRNA (PMID 29883952, 32579111)
- [Air Pollutants results in increased abundance of [Ozone co-treated with Soot]] which results in decreased expression of ADD3 mRNA (PMID 34911549)
- [Air Pollutants results in increased abundance of Ozone] which results in increased expression of ADGRA1 mRNA (PMID 34911549)
- [Air Pollutants results in increased abundance of Particulate Matter] which results in increased expression of ADGRA1 mRNA (PMID 32579111)
- [Air Pollutants results in increased abundance of Particulate Matter] which results in increased expression of ADGRB1 mRNA (PMID 32579111)
- [Air Pollutants results in increased abundance of Particulate Matter] which results in increased expression of ADGRB2 mRNA (PMID 32579111)
- [Air Pollutants results in increased abundance of [Ozone co-treated with Soot]] which results in decreased expression of ADGRD1 mRNA (PMID 34911549)
- [Air Pollutants results in increased abundance of [Ozone co-treated with Soot]] which results in decreased expression of ADGRE1 mRNA (PMID 34911549)
- [Air Pollutants results in increased abundance of Ozone] which results in increased expression of ADGRE1 mRNA (PMID 34911549)
- [Air Pollutants results in increased abundance of [Ozone co-treated with Soot]] which results in decreased expression of ADGRE4 mRNA (PMID 34911549)
- [Air Pollutants results in increased abundance of [Ozone co-treated with Soot]] which results in decreased expression of ADGRE5 mRNA (PMID 34911549)
- [Air Pollutants results in increased abundance of Ozone] which results in decreased expression of ADGRE5 mRNA (PMID 34911549)
- [Air Pollutants results in increased abundance of Particulate Matter] which results in increased expression of ADGRF3 mRNA (PMID 29883952)
- [Air Pollutants results in increased abundance of [Ozone co-treated with Soot]] which results in decreased expression of ADGRF5 mRNA (PMID 34911549)
- [Air Pollutants results in increased abundance of Ozone] which results in decreased expression of ADGRF5 mRNA (PMID 34911549)
- [Air Pollutants results in increased abundance of Particulate Matter] which results in decreased expression of ADGRG3 mRNA (PMID 29883952)
